Reaction: PMF [side 1] + selenite [side 1] = PMF [side 2] + selenite [side 2]
Mass and charge balanced. Transport between compartments.
Compounds:
- PMF (MNXM01; mnx:PMF), H, charge 1, SMILES [H+]
- selenite (MNXM1157; chebi:18212), O3Se, charge -2, SMILES O=[Se]([O-])[O-]

The same reaction in each source database:
- BiGG: H+ [cytosol] + Selenite [cytosol] = H+ [periplasm] + Selenite [periplasm]

Names: Selenite transport via proton symport (periplasm)

Source identifiers: BiGG SLNTtpp
MetaNetX MNXR104445
